PPP1R14B (Homo sapiens): relations recorded in PhosphoSitePlus

PPP1R14B has its phosphorylation controlled by ILK [PMID 10606530, 12144526, 12804574, 16397254, 18212344, 23312004 and 1 more]; PRKCA [PMID 10606530, 12144526, 12804574, 16397254, 18212344, 23312004 and 1 more]; PRKCD [PMID 10606530, 12144526, 12804574, 16397254, 18212344, 23312004 and 1 more]; ROCK2 [PMID 10606530, 12144526, 12804574, 16397254, 18212344, 23312004 and 1 more].